Pathway figure: Feedback Regulation of G Protein-Coupled Receptor Signaling by GRKs and Arrestins
Paper: Feedback Regulation of G Protein-Coupled Receptor Signaling by GRKs and Arrestins. Joseph B Black, et al. Semin Cell Dev Biol. ;50:95-104. PMC4779377, F4
Possible Homo sapiens genes, matched automatically to the figure's text: GNAS, GNAO1, AKT2, CLTB, GNAL, MAPK9, GNAQ, GNAT3, GNAT1, GNAT2, PIK3CB, PIK3CD, PIK3CG, AKT1, SAG, CLTA, MAPK1, PIK3R3, SRC, GNAZ, GNAI1, CLTC, AKT3, GNA15, MAPK12, GNAI2, GNAI3, MAPK11, MAPK14, PIK3R4, MAPK10, MAPK13, PIK3R5, PIK3R6, GNA14, PIK3CA, MAPK3, MAPK8, GNA11

Caption: A) Arrestins extend the GPCR signaling pathway beyond G proteins by scaffolding with kinases. GPCR ligand activation induces receptor conformational changes that can result in arrestin signaling activation. Arrestin mediated signaling is independent of G protein coupling and can regulate diverse cellular processes. B) Arrestins regulate protein spatiotemporal distribution. GPCR stimulation promotes ERK activation via G protein mediated mechanisms. This pathway promotes nuclear translocation of ERK and subsequent activation of downstream transcription factors. Arrestin mediates an alternative pathway wherein ERK complexes with GPCR-bound arrestin. Vesicle-bound ERK is sequestered in the cytoplasm and activates a separate set of effectors.
